A human disease entry

## Genes
NR3C2 (nuclear receptor subfamily 3 group C member 2)

## Pathways
Aldosterone-regulated sodium reabsorption (hsa04960)

This disease is Hypertension exacerbated in pregnancy.
KEGG disease H00603
Category: Cardiovascular disease

"Hypertension exacerbated by pregnancy" is a syndrome similar to Apparent mineralocorticoid excess (AME) with autosomal dominant early-onset hypertension. The affected individuals have a gain of function mutation in the human mineralocorticoid receptor (MR), resulting in constitutively stimulated Na reabsorption. Hypertension is present in nonpregnant patients and may be severe, but the characteristic feature is marked worsening during pregnancy. The proposed explanation is that the mutation renders the receptor sensitive to nonmineralocorticoid steroids such as progesterone, the level of which rises 100-fold during pregnancy.

## Classification
Human diseases in ICD-11 classification > 11 Diseases of the circulatory system > Hypertensive diseases > BA04  Secondary hypertension

## Cross-references
ICD-11: BA04
OMIM: 605115

## References
Vehaskari VM. Heritable forms of hypertension. Pediatr Nephrol 24:1929-37 (2009) PMID:17647025 [description, gene]
Rosskopf D et al. Genetics of arterial hypertension and hypotension. Naunyn Schmiedebergs Arch Pharmacol 374:429-69 (2007) PMID:17262198 [description, gene]
Rafestin-Oblin ME et al. The severe form of hypertension caused by the activating S810L mutation in the mineralocorticoid receptor is cortisone related. Endocrinology 144:528-33 (2003) PMID:12538613 [gene]
